Reaction: (5R)-Hydroxy-(+)-exo-beta-bergamotene + Oxygen <=> (3S)-3-[2-Methyl-3-(3-methylbut-2-en-1-yl)oxiran-2-yl]-4-methylidenecyclohexan-1-one + H2O
KEGG reaction R13119

[Equation]
(5R)-Hydroxy-(+)-exo-beta-bergamotene + Oxygen <=> (3S)-3-[2-Methyl-3-(3-methylbut-2-en-1-yl)oxiran-2-yl]-4-methylidenecyclohexan-1-one + H2O

[Compounds]
- H2O (C00001, H2O)
- Oxygen (C00007, O2)
- (5R)-Hydroxy-(+)-exo-beta-bergamotene (C22627, C15H24O)
- (3S)-3-[2-Methyl-3-(3-methylbut-2-en-1-yl)oxiran-2-yl]-4-methylidenecyclohexan-1-one (C22628, C15H22O2)

[Enzymes]
- 5-dehydro-6-demethoxyfumagillol synthase (EC 1.14.14.184)

[Comment]
- the second step of three-step reaction (see R13117, R13118+R13119+R13120)

[Cross-references]
- RHEA: 74702
